Putative transposase InsQ for insertion sequence element IS609 (insQ, b1432, UniProt P76102)

Organism: Escherichia coli K-12 MG1655
EC: 3.1.21.-
General function: transposition
Specific function: Required for the transposition of the insertion element.

Gene Ontology:
Function: DNA binding; DNA recombination; metal ion binding; transposition